Organism: Bos taurus
Type: enzyme
EC: 2.1.2.3, 3.5.4.10
General function: Nucleotide transport and metabolism
Specific function: Bifunctional enzyme that catalyzes 2 steps in purine biosynthesis.; FUNCTION: Promotes insulin receptor/INSR autophosphorylation and is involved in INSR internalization.

## Reactions
N10-Formyl-THF + AICAR <=> Tetrahydrofolic acid + Phosphoribosyl formamidocarboxamide
Inosinic acid + Water <=> Phosphoribosyl formamidocarboxamide

## Associated metabolites
N10-Formyl-THF; Phosphoribosyl formamidocarboxamide; Tetrahydrofolic acid

## Pathways
5-formamido-1-(5-phospho-D-ribosyl)imidazole-4-carboxamide from 5-amino-1-(5-phospho-D-ribosyl)imidazole-4-carboxamide (10-formyl THF route): step 1/1.; IMP biosynthesis via de novo pathway; IMP from 5-formamido-1-(5-phospho-D-ribosyl)imidazole-4-carboxamide: step 1/1; Purine Metabolism (SMP0087239)

Protein: Bifunctional purine biosynthesis protein PURH (gene ATIC, UniProt Q0VCK0, BMDBP00598)